Organism: Homo sapiens
Source: UniProt tissue, tissue

Members (34):
1. ATP13A4, BEX1, BEX2, CAMTA1, CASR, CHMP2B, CNTN5, FSD1, FZD10, GABBR2, GALNT9, IL1RAPL2, ITPK1, KCNAB3, KCNH3, KCNMB4, KCNQ5, LRRK2, NMNAT2, NPDC1, PJA1, RGS20, RNASET2, SEPTIN8, SHROOM4, SLC17A6, SLC17A7, ST3GAL5, STH, SULT4A1, TDP1, TSPOAP1, ZNF131, ZNF653

Category: Temporal lobe